Relations of Homo sapiens TMEM71 in Comparative Toxicogenomics Database, through Pathway Commons
This database curates links between chemicals and genes. Its gene-to-gene pairs are inferred by rule, often only because both genes are linked to the same chemical, so the cited papers may not show a direct effect.

TMEM71 has its expression controlled by NOG [PMID 27188386].
TMEM71 is affected by CGP 52608 [PMID 28238834]; all-trans-retinoic acid [PMID 33167477]; benzo[a]pyrene [PMID 20064835, 27901495]; benzo[e]pyrene [PMID 30157460]; bisphenol A [PMID 25181051, 29275510, 32156529, 33243503]; bisphenol F [PMID 31601247]; clothianidin [PMID 31626844]; cyclosporin A [PMID 20106945, 25562108]; dorsomorphin [PMID 27188386]; doxorubicin [PMID 29803840]; ethanol [PMID 31059573]; folic acid [PMID 24657277]; fulvestrant [PMID 31601247]; methapyrilene [PMID 30157460]; methotrexate [PMID 24657277]; nickel atom [PMID 25583101]; phenylmercury acetate [PMID 27188386]; sodium arsenite [PMID 29319823]; sulforaphane [PMID 26833863]; sunitinib [PMID 31533062]; triclosan [PMID 30510588]; valproic acid [PMID 28001369].
TMEM71 is in a complex with RORA.